A drug

[Properties]
  Formula: C13H21NO3
  Exact mass: 239.1521
  Mol weight: 239.31

[Efficacy]
  Bronchodilator, beta2-Adrenergic receptor agonist

[Targets]
  ADRB2

[Pathways of the targets]
  Calcium signaling pathway (hsa04020)
  cAMP signaling pathway (hsa04024)
  Neuroactive ligand-receptor interaction (hsa04080)

[Class]
  Cardiovascular agent
  DG01456  Adrenergic receptor agonist
  DG01455  beta-Adrenergic receptor agonist
  DG01452  beta2-Adrenergic receptor agonist
  DG01951  Catecholamine adrenergic receptor agonist

The drug described above: Isoetharine (USP)
KEGG drug D04625
Also called: Isoetarine (INN)

[Classification]
  Anatomical Therapeutic Chemical (ATC) classification > R RESPIRATORY SYSTEM > R03 DRUGS FOR OBSTRUCTIVE AIRWAY DISEASES > R03A ADRENERGICS, INHALANTS > R03AC Selective beta-2-adrenoreceptor agonists > R03AC07 Isoetarine
  Anatomical Therapeutic Chemical (ATC) classification > R RESPIRATORY SYSTEM > R03 DRUGS FOR OBSTRUCTIVE AIRWAY DISEASES > R03C ADRENERGICS FOR SYSTEMIC USE > R03CC Selective beta-2-adrenoreceptor agonists > R03CC06 Isoetarine
  Drug groups > Cardiovascular agent > DG01456  Adrenergic receptor agonist > DG01455  beta-Adrenergic receptor agonist > DG01452  beta2-Adrenergic receptor agonist > DG01234  Isoetharine
  Drug groups > Cardiovascular agent > DG01951  Catecholamine adrenergic receptor agonist > DG01234  Isoetharine
  Target-based classification of drugs > G Protein-coupled receptors > Rhodopsin family > Adrenaline > ADRB2

[Comment]
  Catecholamine derivative
  Same as: C07053
  ATC code: R03AC07 R03CC06
  Chemical structure group: DG01234

[Cross-references]
  CAS: 530-08-5
  PubChem: 47206468
  ChEBI: 6005
  LigandBox: D04625
  J-GLOBAL: J6.696F
